MTOR (Homo sapiens): relations recorded in INOH
Pathway Commons derived these pairs by rule from the database's reactions. Any PMIDs belong to those reactions, and may not test the pair. Where INOH names a whole class, such as kinases, every member is listed, tested or not.

MTOR changes the state of EIF4EBP1 [PMID 9204908, 9465032, 10364159, 10872469, 10942774, 11297505 and 218 more]; RPS6KB1 [PMID 1496022, 1614535, 7489717, 7528328, 7545671, 7760801 and 326 more].
MTOR controls phosphorylation of EIF4EBP1 [PMID 9204908, 9465032, 10364159, 10872469, 10942774, 11297505 and 218 more]; RPS6KB1 [PMID 1496022, 1614535, 7489717, 7528328, 7545671, 7760801 and 318 more].